# ACTA2
Type: protein
Organism: Homo sapiens
Identifier: P62736
Protein name: Actin, aortic smooth muscle

Curated causal relations that act on it:
Activated PSC (phenotype) up-regulates the quantity of ACTA2.
  Evidence (PMID 28232471; Homo sapiens, pancreas): Upon activa- tion, PSCs express the myofibroblast protein α-smooth mus- cle actin (αSMA, gene name Acta2) and secrete factors that stimulate tumor growth, cell survival, and metastasis. As a result of the selective high expression of αSMA, we refer to these periglandular FAP+ αSMAhigh fibroblasts as myofibroblastic CAFs (myCAFs).

SRF (Serum response factor) increases the expression of ACTA2 by transcriptional regulation (indirect).
  Evidence (PMID 15269336; Homo sapiens, muscle, smooth muscle): The primary goal of the present study was to directly assess the role of the degeneracy of sm ?-Actin cargs in the regulation of smc-selective gene expression in vivo. in addition, our present studies address the possible role of this carg degeneracy, and the smc-selective srf coactivator myocardin, in regulating differential expression of carg-dependent smc genes and growth regulatory genes.

TGFB1 (Transforming growth factor beta-1 proprotein) increases the expression of ACTA2 by transcriptional regulation.
  Evidence (PMID 11988769; Homo sapiens, fibroblast): A TGF-β1 response element that has a sequence different to that known for Smad binding has been identified in the α- SM actin promoter and seems to be essential for expression of α-SM actin in both SM cells 72 and myofibroblasts73 . How TGF-β1 activates expression of α-SM actin through this TGF-β1 control element is, as yet, unknown
  Evidence (PMID 20846954; Homo sapiens, lung fibroblast; Regulation): We used diploid human lung fibroblasts (WI38 cells) induced by TGFβ to differentiate into myofibroblast-like cells. In order to characterize this system, we first studied the expression of the myofibroblast marker genes ACTA2 (coding for smooth muscle α-actin; SMA), COL4A1 (encoding collagen type IV α1) and SM22A (coding for smooth muscle protein 22-α). As shown in Figure 1A and B, TGFβ induced the expression all three genes.

HOXB8 (Homeobox protein Hox-B8) represses the expression of ACTA2 by transcriptional regulation.
  Evidence (PMID 15886193; Rattus norvegicus, A10 cell): Results from these experiments demonstrated that in 10T1/2 cells Hoxa10-1 increased the activity of the telokin promoter 3-fold without affecting the activity of the other promoters analyzed (Fig. 2A). Similar results were also observed in A10 SMC (data not shown). In contrast, Hoxb8 significantly repressed the activity of the telokin, smooth muscle α-actin, and SM22α promoters by 70, 50, and 70%, respectively